KDO(2)-lipid IV(A) with palmitoleoyl (cpd15491) in ModelSEED biochemistry

formula C100H178N2O38P2, charge -6, mass 2076.0; SMILES CCCCCCCCCCCCCCCC(=O)O[C@H](CCCCCCCCCCC)CC(=O)N[C@H]1[C@H](OC[C@H]2O[C@H](OP(=O)([O-])[O-])[C@H](NC(=O)C[C@H](O)CCCCCCCCCCC)[C@@H](OC(=O)C[C@H](O)CCCCCCCCCCC)[C@@H]2O)O[C@H](CO[C@]2(C(=O)[O-])C[C@@H](O[C@]3(C(=O)[O-])C[C@@H](O)[C@@H](O)[C@@H]([C@H](O)CO)O3)[C@@H](O)[C@@H]([C@H](O)CO)O2)[C@@H](OP(=O)([O-])[O-])[C@@H]1OC(=O)C[C@H](O)CCCCCCCCCCC; InChIKey LDKYKDQAKNLWER-RLUYZOBBSA-H

MetaCyc CPD0-2265; BiGG kdo2lipid4p

Formed in:
- 3 H+ + kdo2-lipid iva + Hexadecenoyl-ACP <=> ACP + KDO(2)-lipid IV(A) with palmitoleoyl (rxn08417)
Consumed in:
- Myristoyl-ACP + KDO(2)-lipid IV(A) with palmitoleoyl <=> 2 H+ + ACP + cold adapted KDO(2)-lipid (A) (rxn08418)